# nuclear protein MDM1
KEGG ortholog K17886
Symbol: MDM1

Diseases:
- Retinitis pigmentosa (H00527)

Functional classification:
- KEGG Orthology (KO) > Not Included in Pathway or Brite > Unclassified: signaling and cellular processes > Signaling proteins

Genes in model organisms:
- Homo sapiens (human): SAXO6
- Mus musculus (house mouse): Saxo6
- Rattus norvegicus (rat): Saxo6
- Danio rerio (zebrafish): saxo6

References:
- Chang B et al. Age-related retinal degeneration (arrd2) in a novel mouse model due to a nonsense mutation in the Mdm1 gene. Hum Mol Genet 17:3929-41 (2008) doi:10.1093/hmg/ddn295
